EGR2 (early growth response 2)
Homo sapiens, HTRIdb

Content: experimentally verified transcription factor binding to human genes, grouped by technique and paper

Chromatin Immunoprecipitation, PMID 19340300 (1):
CDKN2A

Dnase I Footprinting, PMID 9610618 (1):
IGF2
